Pathway: pentose phosphate pathway
Organism: Paraburkholderia xenovorans (strain LB400)

Class: Carbohydrate degradation

Sub-pathway: D-ribose 5-phosphate from D-ribulose 5-phosphate (non-oxidative stage)
Step 1 of 1: Ribose-5-phosphate isomerase A, gene rpiA (Bxeno_A1896), UniProt Q13ZQ5, EC 5.3.1.6
  aldehydo-D-ribose 5-phosphate = D-ribulose 5-phosphate [RHEA:14657]
  Function: Catalyzes the reversible conversion of ribose-5-phosphate to ribulose 5-phosphate.
  Evidence for the pathway: by sequence model

Sub-pathway: D-glyceraldehyde 3-phosphate and beta-D-fructose 6-phosphate from D-ribose 5-phosphate and D-xylulose 5-phosphate (non-oxidative stage)
Step 2 of 3: Transaldolase, gene tal (Bxeno_A1127), UniProt Q142S4, EC 2.2.1.2
  D-sedoheptulose 7-phosphate + D-glyceraldehyde 3-phosphate = D-erythrose 4-phosphate + beta-D-fructose 6-phosphate [RHEA:17053]
  Location: Cytoplasm
  Evidence for the pathway: by sequence model
